Reaction: a 5'-end dephospho-ribonucleoside-RNA + phosphate = a 5'-end 5'-phospho-ribonucleoside-RNA + H2O
Not balanced or not checked.
Compounds:
- a 5'-end dephospho-ribonucleoside-RNA (MNXM1090787; rheaG:13936)
- phosphate (MNXM9; chebi:43474), HO4P, charge -2, SMILES [H]OP(=O)([O-])[O-]
- a 5'-end 5'-phospho-ribonucleoside-RNA (MNXM1091045; rheaG:15179)
- H2O (WATER; mnx:WATER), H2O, charge 0, SMILES [H]O[H]

The same reaction in each source database:
- Rhea: a 5'-end 5'-phospho-ribonucleoside-RNA + H2O = a 5'-end dephospho-ribonucleoside-RNA + phosphate

Names: polynucleotide 5'-phosphatase
EC numbers: 3.1.3.33 (polynucleotide 5'-phosphatase)
Source identifiers: Rhea 67772
MetaNetX MNXR200982
